Butyrylthiocholine
Cherax destructor, Comparative Toxicogenomics Database, MeSH D002092

Effects on cell and tissue processes:
- [[Chlorpyrifos results in increased negative regulation of hydrolase activity] which results in decreased cholinesterase activity] which results in decreased hydrolysis of Butyrylthiocholine, in Nervous System (PMID 28554137)
- [[Malathion results in increased negative regulation of hydrolase activity] which results in decreased cholinesterase activity] which results in decreased hydrolysis of Butyrylthiocholine, in Nervous System (PMID 28554137)
- [[Methomyl results in increased negative regulation of hydrolase activity] which results in decreased cholinesterase activity] which results in decreased hydrolysis of Butyrylthiocholine, in Nervous System (PMID 28554137)
